Pathway figure: Ferroptosis Pathway by Ubiquitination
Paper: Regulation of Ferroptosis Pathway by Ubiquitination. Xinbo Wang, et al. Front Cell Dev Biol. 2021;9:699304. PMC8414903, F2
Possible Homo sapiens genes, matched automatically to the figure's text: SLC3A2, SLC7A11, FES, SLC11A2, GSS, STEAP3, FTL, TFRC

Caption: The regulations of iron metabolism and redox homeostasis in cancer cells. Cancer cells display higher iron transporting, storage, and bioavailability as well as increased levels of glutathione (GSH) and GPX4 for detoxification in contrast to normal cells. Iron regulatory proteins (IRP1/2) play a central role in maintaining an adequate iron homeostasis in cancer cells by regulating the stability of each mRNA differentially [increasing for transferrin receptor 1 (TFRC) and SLC11A2, while decreasing for light chain (FTL)/H protecting cells]. The classical marker of hypoxia, HIF-1α, also supports the stabilization of TFRC, IRP1/2, as well as FTL/H to promote both iron absorption and availability in cancer cells.
